Genomic reconstruction of short-chain fatty acid production by the human gut microbiota
Genomic reconstruction of short-chain fatty acid production by the human gut microbiota. Maria S. Frolova, et al. Front Mol Biosci. 2022;9:949563. PMC9403272, F8

Metabolic pathways and cross-feeding mechanisms for SCFA production by HGM bacteria. Terminal SCFAs and lactate are in green. Dietary nutrients and core metabolic precursors are in black and red, respectively. Microbial SCFA fermentation pathways analyzed in this work are shown by red arrows. Carbohydrate catabolic pathways are in black. Wood-Ljungdahl pathway is in blue. Absorption of terminal SCFAs by intestinal epithelial cells is shown by thick green arrows. Cross-feeding interactions between HGM members are shown by thick orange arrows.

Candidate Homo sapiens genes, from OCR of the figure and alias matching: PFN2, PHF12, F11, PTCRA, MPEG1, LDHA, LDHB, LDHC
